# Elongation Factor eEF1 complex, variant TEF4
Organism: Saccharomyces cerevisiae S288C
Complex Portal accession: CPX-425
Also called: eEF1A-eEF1Ba-eEF1Bg2 complex; Eukaryotic elongation factor 1 complex
Assembly: Heterohexamer

Transports an aminoacylated-tRNA (aa-tRNA) to the ribosomal A-site during the elongation phase of protein synthesis. GTP bound to eEF1A (TEF1/2) is hydrolyzed upon codon-anticodon match between an aa-tRNA in the ribosomal RNA A-site and mRNA bound to the ribosome. Inactive eEF1A-GDP leaves the ribosome and must be recycled to eEF1A-GTP before binding another molecule of aa-tRNA. The guanine nucleotide exchange factor eEF1B catalyzes the exchange of GDP for GTP.

Properties: Molecular weight=240kDa

Gene Ontology: eukaryotic translation elongation factor 1 complex (GO:0005853); ribsome (GO:0005840); translational elongation (GO:0006414); translation elongation factor activity (GO:0003746); GDP binding (GO:0019003); GTPase activity (GO:0003924); guanyl-nucleotide exchange factor activity (GO:0005085); GTP binding (GO:0005525)

Components:
TEF1 (Elongation factor 1-alpha, UniProt P02994), 2 copies
EFB1 (Elongation factor 1-beta, UniProt P32471), 2 copies
TEF4 (Elongation factor 1-gamma 2, UniProt P36008), 2 copies

PDB structures: 1g7c, 1ijf, 1ije, 2b7c, 1f60, 2b7b
Evidence: biological system reconstruction evidence based on inference from background scientific knowledge used in manual assertion (ECO:0005547)
References: PMID 3528160, PMID 12008673, PMID 12972429